# TFIIIC containing-TOP1-SUB1 complex

Organism: Homo sapiens
Source: CORUM
Cell line: HeLa S3 cells
Purification: anti tag coimmunoprecipitation
Reference: PMID 9660958

The authors differentiate two forms of the isolated complexes, the sucrose gradient centrifugation isolated complex and the immunopurified complex of Hela S3 cell line (C alpha 12), which is called holo TFIIIC. Only the holo TFIIIC shows the further additional components topo I and PC4. At the time of annotation, the additional members of subcomplex TFIIIC1, 70 kDa, 50 kDa, 45kDa -and 40 kDa protein were unidentified.

Subunits (7):
- GTF3C1 (general transcription factor IIIC subunit 1): General transcription factor 3C polypeptide 1
- SUB1 (SUB1 regulator of transcription): Activated RNA polymerase II transcriptional coactivator p15
- GTF3C2 (general transcription factor IIIC subunit 2): General transcription factor 3C polypeptide 2
- GTF3C3 (general transcription factor IIIC subunit 3): General transcription factor 3C polypeptide 3
- GTF3C5 (general transcription factor IIIC subunit 5): General transcription factor 3C polypeptide 5
- GTF3C4 (general transcription factor IIIC subunit 4): General transcription factor 3C polypeptide 4
- TOP1 (DNA topoisomerase I): DNA topoisomerase 1

Functions: DNA binding; nucleus; regulation of DNA-templated transcription; regulation of RNA biosynthetic process
Drugs: In the study, the (non-FDA approved) DNA topoisomerase I–specific inhibitor camptothecin had a minimal effect on transcription from supercoiled templates by RNA polymerase III in vitro.
